plant 4alpha-monomethylsterol monooxygenase
Rhea reaction RHEA:58868

Enzyme classification: EC 1.14.18.11, plant 4alpha-monomethylsterol monooxygenase
Equation: 24-methylidenelophenol + 6 Fe(II)-[cytochrome b5] + 3 O2 + 5 H(+) = 4alpha-carboxy-ergosta-7,24(24(1))-dien-3beta-ol + 6 Fe(III)-[cytochrome b5] + 4 H2O
Left side:
- 24-methylidenelophenol: CHEBI:29107; formula C29H48O, charge 0; SMILES C=C(CC[C@@H](C)[C@H]1CC[C@H]2C3=CC[C@H]4[C@H](C)[C@@H](O)CC[C@]4(C)[C@H]3CC[C@]12C)C(C)C
- 6 x Fe(II)-[cytochrome b5]: GENERIC:10438; reactive part Fe(2+) (CHEBI:29033)
- 3 x O2 [dioxygen]: CHEBI:15379; formula O2, charge 0; SMILES O=O
- 5 x H(+) [hydron]: CHEBI:15378; formula H, charge 1; SMILES [H+]
Right side:
- 4alpha-carboxy-ergosta-7,24(24(1))-dien-3beta-ol [3β-hydroxy-5α-ergosta-7,24(28)-diene-4α-carboxylate]: CHEBI:142850; formula C29H45O3, charge -1; SMILES C=C(CC[C@@H](C)[C@H]1CC[C@H]2C3=CC[C@H]4[C@H](C(=O)[O-])[C@@H](O)CC[C@]4(C)[C@H]3CC[C@]12C)C(C)C
- 6 x Fe(III)-[cytochrome b5]: GENERIC:10439; reactive part Fe(3+) (CHEBI:29034)
- 4 x H2O [water]: CHEBI:15377; formula H2O, charge 0; SMILES O
Reaction SMILES (left to right): [H][C@@]12CC[C@]([H])([C@H](C)CCC(=C)C(C)C)[C@@]1(C)CC[C@@]1([H])/C2=C\C[C@@]2([H])[C@H](C)[C@@H](O)CC[C@]12C.[Fe+2].[Fe+2].[Fe+2].[Fe+2].[Fe+2].[Fe+2].O=O.O=O.O=O.[H+].[H+].[H+].[H+].[H+]>>[H][C@@]12CC[C@]([H])([C@H](C)CCC(=C)C(C)C)[C@@]1(C)CC[C@@]1([H])/C2=C\C[C@@]2([H])[C@H](C(=O)[O-])[C@@H](O)CC[C@]12C.[Fe+3].[Fe+3].[Fe+3].[Fe+3].[Fe+3].[Fe+3].[H]O[H].[H]O[H].[H]O[H].[H]O[H]
Status: approved, chemically balanced.
Gene Ontology function: GO:0102177 4alpha-monomethylsterol monooxygenase activity
Cross-references: MetaCyc RXN-19724
Comment: Multi-step reaction: RHEA:58872 + RHEA:58876 + RHEA:58880

Enzymes curated in Swiss-Prot (3 proteins, 1 organisms):
- Arabidopsis thaliana (Mouse-ear cress): SMO1-3, Methylsterol monooxygenase 1-3 (F4JLZ6; by similarity); SMO2-2, Methylsterol monooxygenase 2-2 (Q8VWZ8; experimental; PMID:11707264); SMO2-1, Methylsterol monooxygenase 2-1 (Q9ZW22; experimental; PMID:11707264)

Literature: PMID:11707264, PMID:8505296, PMID:14653780, PMID:9240456
